A biochemical reaction

Equation:
3-Oxo-5beta-steroid + Acceptor <=> 3-Oxo-Delta4-steroid + Reduced acceptor

Compounds:
  Acceptor (C00028)
  Reduced acceptor (C00030)
  3-Oxo-Delta4-steroid (C00619, C19H28O)
  3-Oxo-5beta-steroid (C02797, C19H30O)

Substrate-product pairs:
  3-Oxo-Delta4-steroid / 3-Oxo-5beta-steroid (RC00145)

This reaction is 3-oxo-5beta-steroid:(acceptor) delta4-oxidoreductase.
KEGG reaction R02642

Enzymes:
  3-oxo-5beta-steroid 4-dehydrogenase (EC 1.3.99.6)

Comment:
  general reaction

Cross-references:
  RHEA: 24175
